# hypoxia-inducible factor prolyl 4-hydroxylase
KEGG ortholog K06711
Symbol: PH-4
EC: 1.14.11.-

Genes in model organisms
Homo sapiens (human): P4HTM
Rattus norvegicus (rat): P4htm
